Relations of Homo sapiens NOL3 in PhosphoSitePlus, through Pathway Commons

NOL3 has its phosphorylation controlled by CSNK2A1 [PMID 21712546, 22424773, 22673903, 25159151, 25850435, 26172393].